MNXR173915: phospholipid hydroperoxide glutathione peroxidase

Reaction: glutathione disulfide + lipids + 2 H2O = 2 glutathione + A-LIPID-HYDROPEROXIDE
Not balanced or not checked.
EC numbers: 1.11.1.12 (phospholipid-hydroperoxide glutathione peroxidase)

The same reaction in each source database:
- ModelSEED rxn17047 (phospholipid hydroperoxide glutathione peroxidase; 1.11.1.12-RXN.c; PHGPX; Peroxidation-inhibiting protein; glutathione:lipid-hydroperoxide oxidoreductase; hydroperoxide glutathione peroxidase; peroxidation-inhibiting protein; peroxidation-inhibiting protein: peroxidase, glutathione (phospholipid hydroperoxide-reducing); phospholipid-hydroperoxide glutathione peroxidase): 2 GSH + 2 H+ + A-LIPID-HYDROPEROXIDE = 2 H2O + Oxidized glutathione + Lipids
- ModelSEED rxn27462 (phospholipid hydroperoxide glutathione peroxidase; 1.11.1.12-RXN.m; PHGPX; Peroxidation-inhibiting protein; glutathione:lipid-hydroperoxide oxidoreductase; hydroperoxide glutathione peroxidase; peroxidation-inhibiting protein; peroxidation-inhibiting protein: peroxidase, glutathione (phospholipid hydroperoxide-reducing); phospholipid-hydroperoxide glutathione peroxidase): 2 GSH + 2 H+ + A-LIPID-HYDROPEROXIDE = 2 H2O + Oxidized glutathione + Lipids
